Dephosphorylated mitogen-activated protein kinase HOG1 (Mitogen-activated protein kinase HOG1, HOG1, UniProt P32485)

Organism: Saccharomyces cerevisiae S288C
Modifications: Phosphate on HOG1
EC: 2.7.11.24

Function
Mitogen-activated protein kinase involved in a signal transduction pathway that is activated by changes in the osmolarity of the extracellular environment. Controls osmotic regulation of transcription via the stress response element (STRE) in promoters of target genes. Upon osmotic shock, associates with the SKO1-SSN6-TUP1 complex, phosphorylates SKO1, and converts it into an activator that subsequently recruits Swi/Snf and SAGA complexes. Activates the SMP1 transcription factor and the RCK2 kinase, both also involved in the regulation of the expression of a subset of osmotic stress-related genes. Phosphorylation of HSL1 by HOG1 leads to a G2 arrest essential for cell survival at high osmolarity. Mediates also cell-cycle arrest in G1 phase by the dual targeting of SIC1. Regulates MFA2 ARE-mediated translation in response to carbon source. Targets RDP3 histone deacetylase to osmoresponsive promoters to induce gene expression on stress. Plays an essential role in maintaining water homeostasis, arsenite detoxification, copper-resistance, hydrogen peroxide response, adaptation to citric acid stress, and repression of the mating pathway activity. Required for the Golgi apparatus localization of MNN1

Regulation
Tyrosine-protein phosphatase 2 inhibits (-) Dephosphorylated mitogen-activated protein kinase HOG1
Protein phosphatase 2C homolog 1 inhibits (-) Dephosphorylated mitogen-activated protein kinase HOG1
Tyrosine-protein phosphatase 3 inhibits (-) Dephosphorylated mitogen-activated protein kinase HOG1